Reaction: (S)-1-pyrroline-5-carboxylate (MNXM1105060) + L-alanine (MNXM1105732) = pyruvate (MNXM23) + L-ornithine (MNXM741175)
Not balanced or not checked.

The same reaction in each source database:
- SABIO-RK: Pyruvate + L-Ornithine = L-Alanine + 3,4-Dihydro-2H-Pyrrole-2-carboxylate

Names: ornithine aminotransferase
EC numbers: 2.6.1.13 (ornithine aminotransferase)
Source identifiers: SABIO-RK 11329
MetaNetX MNXR130419
